Pathway figure: A diagram of the Hedgehog (Hh) pathway
Paper: Stem cell signaling as a target for novel drug discovery: recent progress in the WNT and Hedgehog pathways. Songzhu Michael An, et al. Acta Pharmacol Sin. 2013 Jun;34(6):777-783. PMC4002899, F3
